MNXR158713: Acetyl Coenzyme A C-Acyltransferase

Reaction: acetyl-CoA + 4Z,7Z,10Z-Hexadecatrienoyl Coenzyme A = CoA + 3-oxo-(6Z,9Z,12Z)-octadecatrienoyl-CoA
Mass and charge balanced.

The same reaction in each source database:
- BiGG HMR_3455 (Acetyl Coenzyme A C-Acyltransferase): Coenzyme A + 3-Oxo-6Z,9Z,12Z-Octadecatrienoyl Coenzyme A = Acetyl-CoA + 4Z,7Z,10Z-Hexadecatrienoyl Coenzyme A
- BiGG RE2989X (Acetyl Coenzyme A C-Acyltransferase): Acetyl-CoA + 4Z,7Z,10Z-Hexadecatrienoyl Coenzyme A = Coenzyme A + 3-Oxo-6Z,9Z,12Z-Octadecatrienoyl Coenzyme A
